Transcriptome-guided identification of a four-component system, SbrH1-R, that modulates milbemycin biosynthesis by influencing gene cluster expression, precursor supply, and antibiotic efflux
Transcriptome-guided identification of a four-component system, SbrH1-R, that modulates milbemycin biosynthesis by influencing gene cluster expression, precursor supply, and antibiotic efflux. Lan Ye, et al. Synth Syst Biotechnol. 2022 Jun;7(2):705-717. PMC8866680, F4

Schematic view of alterations in the primary metabolism, in which SDEGs are involved, based on the transcriptome analysis of strains BC-101-4 and ΔsbrH1-R. Some reaction steps and primary metabolites are omitted for simplification. Precursors for milbemycin biosynthesis were in bold. Ph, Py, L, V, I, F and T represent the reaction steps involved in phenylalanine metabolism pathway, pyruvate metabolism pathway, leucine, valine and isoleucine catabolism pathway, fatty acid degradation pathway and TCA cycle, respectively. F5–F means the acyl-CoA (acetyl-CoA for even fatty acid or propionyl-CoA for odd fatty acid) generated after the final β-oxidation cycle.

Text mining of the figure suggests these Homo sapiens genes: AGXT, PHC2, GRHPR, P4HTM, F2, F5, IGBP1, ACOT1
